Organism: Escherichia coli K-12 MG1655
EC: 1.-.-.-
General function: oxidoreductase activity
Specific function: May function as oxidoreductase.

## Gene Ontology
Function: oxidoreductase activity

Protein: Oxidoreductase YdhF (ydhF, b1647, UniProt P76187)